Organism: Pectobacterium atrosepticum (strain SCRI 1043 / ATCC BAA-672) (Erwinia carotovora subsp. atroseptica)

Sub-pathway: (S)-dihydroorotate from bicarbonate
Step 1 of 3: Carbamoyl phosphate synthase small chain, gene carA (ECA3871), UniProt Q6D0C8, EC 6.3.5.5
  hydrogencarbonate + L-glutamine + 2 ATP + H2O = carbamoyl phosphate + L-glutamate + 2 ADP + phosphate + 2 H(+) [RHEA:18633]
  L-glutamine + H2O = L-glutamate + NH4(+) [RHEA:15889]
  Function: Small subunit of the glutamine-dependent carbamoyl phosphate synthetase (CPSase). CPSase catalyzes the formation of carbamoyl phosphate from the ammonia moiety of glutamine, carbonate, and phosphate donated by ATP, constituting the first step of 2 biosynthetic pathways, one leading to arginine and/or urea and the other to pyrimidine nucleotides. The small subunit (glutamine amidotransferase) binds and cleaves glutamine to supply the large subunit with the substrate ammonia.
  Evidence for the pathway: by sequence model
Step 2 of 3: Aspartate carbamoyltransferase catalytic subunit, gene pyrB (ECA0382), UniProt Q6DA73, EC 2.1.3.2
  carbamoyl phosphate + L-aspartate = N-carbamoyl-L-aspartate + phosphate + H(+) [RHEA:20013]
  Evidence for the pathway: by sequence model
Step 3 of 3: Dihydroorotase, gene pyrC (ECA1787), UniProt Q6D698, EC 3.5.2.3
  (S)-dihydroorotate + H2O = N-carbamoyl-L-aspartate + H(+) [RHEA:24296]
  Cofactors: Zn(2+)
  Evidence for the pathway: by sequence model

Sub-pathway: orotate from (S)-dihydroorotate (quinone route)
Step 1 of 1: Dihydroorotate dehydrogenase (quinone), gene pyrD (ECA2538), UniProt Q6D456, EC 1.3.5.2
  (S)-dihydroorotate + a quinone = orotate + a quinol [RHEA:30187]
  Cofactors: FMN
  Location: Cell membrane; Peripheral membrane protein
  Function: Catalyzes the conversion of dihydroorotate to orotate with quinone as electron acceptor.
  Evidence for the pathway: by sequence model

Sub-pathway: UMP from orotate
Step 2 of 2: Orotidine 5'-phosphate decarboxylase, gene pyrF (ECA1957), UniProt Q6D5T3, EC 4.1.1.23
  orotidine 5'-phosphate + H(+) = UMP + CO2 [RHEA:11596]
  Function: Catalyzes the decarboxylation of orotidine 5'-monophosphate (OMP) to uridine 5'-monophosphate (UMP).
  Evidence for the pathway: by sequence model

Pathway: UMP biosynthesis via de novo pathway (pyrimidine metabolism) in Pectobacterium atrosepticum (strain SCRI 1043 / ATCC BAA-672) (Erwinia carotovora subsp. atroseptica).
